A compound

Properties:
- Formula: C16H25NO2
- Exact mass: 263.1885
- Mol weight: 263.37

This compound is Fawcettimine.
KEGG compound C09864

Cross-references:
- CAS: 15228-74-7
- PubChem: 12050
- ChEBI: 4989
- KNApSAcK: C00001937
- NIKKAJI: J1.735.098F
